Guanine nucleotide-binding protein G(I)/G(S)/G(O) subunit gamma-5 (gene GNG5, UniProt P63217, BMDBP02202)

Organism: Bos taurus
Type: enzyme
General function: Involved in signal transducer activity
Specific function: Guanine nucleotide-binding proteins (G proteins) are involved as a modulator or transducer in various transmembrane signaling systems. The beta and gamma chains are required for the GTPase activity, for replacement of GDP by GTP, and for G protein-effector interaction.

Associated metabolites:
Guanine